RHEA:42124: 5alpha-androstane-3alpha,17beta-diol + NAD(+) = androsterone + NADH + H(+)

Left side:
- 5alpha-androstane-3alpha,17beta-diol [5α-androstane-3α,17β-diol]: CHEBI:36713; formula C19H32O2, charge 0; SMILES C[C@]12CC[C@@H](O)C[C@@H]1CC[C@@H]1[C@@H]2CC[C@]2(C)[C@@H](O)CC[C@@H]12
- NAD(+) [NAD(1−)]: CHEBI:57540; formula C21H26N7O14P2, charge -1; SMILES NC(=O)c1ccc[n+]([C@@H]2O[C@H](COP(=O)([O-])OP(=O)([O-])OC[C@H]3O[C@@H](n4cnc5c(N)ncnc54)[C@H](O)[C@@H]3O)[C@@H](O)[C@H]2O)c1
Right side:
- androsterone: CHEBI:16032; formula C19H30O2, charge 0; SMILES C[C@]12CC[C@@H](O)C[C@@H]1CC[C@@H]1[C@@H]2CC[C@]2(C)C(=O)CC[C@@H]12
- NADH [NADH(2−)]: CHEBI:57945; formula C21H27N7O14P2, charge -2; SMILES NC(=O)C1=CN([C@@H]2O[C@H](COP(=O)([O-])OP(=O)([O-])OC[C@H]3O[C@@H](n4cnc5c(N)ncnc54)[C@H](O)[C@@H]3O)[C@@H](O)[C@H]2O)C=CC1
- H(+) [hydron]: CHEBI:15378; formula H, charge 1; SMILES [H+]
Reaction SMILES (left to right): [H][C@@]12CC[C@]3([H])[C@]([H])(CC[C@]4(C)[C@@H](O)CC[C@@]34[H])[C@@]1(C)CC[C@@H](O)C2.NC(=O)C1=CC=C[N+]([C@@H]2O[C@H](COP(=O)([O-])OP(=O)([O-])OC[C@H]3O[C@@H](N4C=NC5=C4N=CN=C5N)[C@H](O)[C@@H]3O)[C@@H](O)[C@H]2O)=C1>>[H][C@@]12CC[C@]3([H])[C@]([H])(CC[C@]4(C)C(=O)CC[C@@]34[H])[C@@]1(C)CC[C@@H](O)C2.NC(=O)C1=CN([C@@H]2O[C@H](COP(=O)([O-])OP(=O)([O-])OC[C@H]3O[C@@H](N4C=NC5=C4N=CN=C5N)[C@H](O)[C@@H]3O)[C@@H](O)[C@H]2O)C=CC1.[H+]
Status: approved, chemically balanced.
Gene Ontology function: GO:0044594 17-beta-hydroxysteroid dehydrogenase (NAD+) activity
Cross-references: KEGG R13039
Specific form of: a 17beta-hydroxy steroid + NAD(+) = a 17-oxo steroid + NADH + H(+) (RHEA:81599)

Enzymes curated in Swiss-Prot (12 proteins, 5 organisms):
- Homo sapiens (Human): AKR1C4, Aldo-keto reductase family 1 member C4 (P17516; experimental; PMID:14672942); AKR1C3, Aldo-keto reductase family 1 member C3 (P42330; experimental; PMID:10998348, PMID:14672942, PMID:9415401); AKR1C2, Aldo-keto reductase family 1 member C2 (P52895; experimental; PMID:14672942); AKR1C1, Aldo-keto reductase family 1 member C1 (Q04828; experimental; PMID:10998348)
- Bos taurus (Bovine): AKR1C3, Aldo-keto reductase family 1 member C3 (P05980; by similarity); AKR1C4, Aldo-keto reductase family 1 member C4 (P52898; by similarity)
- Macaca fascicularis (Crab-eating macaque) (Cynomolgus monkey): AKR1C4, Aldo-keto reductase family 1 member C4 (Q95JH5; by similarity); AKR1C1, Aldo-keto reductase family 1 member C1 (Q95JH7; by similarity)
- Macaca fuscata fuscata (Japanese macaque): AKR1C4, Aldo-keto reductase family 1 member C4 (Q95JH4; by similarity); AKR1C1, Aldo-keto reductase family 1 member C1 (Q95JH6; by similarity)
- Pongo abelii (Sumatran orangutan) (Pongo pygmaeus abelii): AKR1C3, Aldo-keto reductase family 1 member C3 (Q5R7C9; by similarity); AKR1C1, Aldo-keto reductase family 1 member C1 (Q5REQ0; by similarity)

Literature: PMID:10998348, PMID:14672942
